Organism: Streptococcus pyogenes serotype M5 (strain Manfredo)

Member: Glycerol-3-phosphate dehydrogenase [NAD(P)+], gene gpsA (SpyM50173), UniProt A2RCE5, EC 1.1.1.94
  dihydroxyacetone phosphate + NADH + H(+) => sn-glycerol 3-phosphate + NAD(+) [RHEA:11092]
  dihydroxyacetone phosphate + NADPH + H(+) => sn-glycerol 3-phosphate + NADP(+) [RHEA:11096]
  Location: Cytoplasm
  Function: Catalyzes the reduction of the glycolytic intermediate dihydroxyacetone phosphate (DHAP) to sn-glycerol 3-phosphate (G3P), the key precursor for phospholipid synthesis.
  Evidence for the pathway: by sequence model

Pathway: glycerophospholipid metabolism (membrane lipid metabolism) in Streptococcus pyogenes serotype M5 (strain Manfredo).
